SGA1 (SGD:S000001361)
Organism: Saccharomyces cerevisiae S288C
Type: Gene Ontology causal activity model

Annotated activities:
- SGA1 has glucan 1,4-alpha-glucosidase activity [direct assay: PMID 2493265]
- SGA1 acts in glycogen catabolic process [mutant phenotype: PMID 11486014]
Other statements:
- SGA1 (located in fungal-type vacuole) [direct assay: PMID 2493265]
- SGA1 (located in prospore membrane) [high throughput direct assay: PMID 24390141]